Organism: Mus musculus

Components:
- Casp1 (Caspase-1, UniProt P29452)
- Nlrp1b (NACHT, LRR and PYD domains-containing protein 1b allele 5, UniProt Q0GKD5)

EC: 3.4.22.36
Evidence: biological system reconstruction evidence based on inference from background scientific knowledge used in manual assertion (ECO:0005547)
References: PMID 28263976, PMID 29196474, PMID 25879281

Complex: NLRP1b inflammasome, allele-5 variant
Complex Portal accession: CPX-4270
Also called: NALP1 inflammasome; NLRP1 inflammasome; NALP1b inflammasome; CASP1-NALP1 inflammasome; CASP1-NLRP1 inflammasome; NALP1 inflammasome (ASC independent)

A pro-inflammatory thiol protease complex that is activated in response to pathogen infections and toxins such as anthrax lethal toxin. Primarily acts in monocytes and macrophages. Activating platform for Caspase-1 (CPX-4242) through proximity-induced self-cleavage in an ATP-dependent reaction. Activated Caspase-1 cleaves interleukins 1beta (Il1b, P10749) and Il18 (P70380) releasing the mature cytokines which are involved in a variety of inflammatory processes and is also involved in pyroptosis of macrophages, a special case of cell death, associated with infection by intracellular pathogens where it cleaves Gsdmdc1 (Q9D8T2). It belongs to the family of Inflammasomes that includes NLRP3 inflammasome (CPX-4241), NLRC4 inflammasome, AIM2 inflammasome (CPX-4243) and Pyrin inflammasome (CPX-4244).

Properties: The NLRP1b inflammasome is a multimeric protein complexes that comprises nucleator (Nlrp1b) and effector (zymogen procaspase-1) subunits. Nlrp1b belongs to the family of Nod-like receptors (NLRs), which constitutes 22 members in humans and 34 in mice. Three tandem Nrlp1 paralogs exist in mice, Nrlp1a (Q2LKU9), Nrlp1b and Nrlp1c. Nlrp1c appears to be a pseudogene and Nlrp1b has five allele variants (Q2LKW6, A1Z198, Q2LKV5, Q2LKV2 and Q0GKD5). It is unclear whether allele-4 is able to promote inflammasome assembly. The FIIND (domain with function to find) region in Nlrp1b is involved in homomerization and autocatalytic cleavage in this region occurs constitutively, prior to activation signals. Once cleaved, N- and C-terminal products remain associated. Nlrp1b oligomerizes via its NACHT domain and binds procaspase-1 via CARD-CARD interactions. Human NLRP1 inflammasome (CPX-4082) exists either as PYCARD (ASC, Q9ULZ3 )-dependent complex and as PYCARD (ASC)-independent complex, displaying higher catalytic activity in presence of PYCARD (ASC). In the human NLRP1 inflammasome, NLRP1 (Q9C000) binds the pyrin domain (PYD) of the subunit Pycard (ASC) with its N-terminal PYD which is absent in mouse Nlrp1b. In turn, PYCARD (ASC) links procaspase-1 (P29466) to the complex via CARD-CARD interactions. Sufficient evidence confirming the existence of a ASC-dependent NLRP1b inflammasome in mice is not available.

Gene Ontology: pyroptosis (GO:0070269); positive regulation of inflammatory response (GO:0050729); cysteine-type endopeptidase activity (GO:0004197); NLRP1 inflammasome complex (GO:0072558); cytoplasm (GO:0005737); positive regulation of interleukin-1 beta production (GO:0032731); pattern recognition receptor signaling pathway (GO:0002221); endopeptidase activator activity (GO:0061133)